Reaction: H+ + NADPH + O2 + 3-Cresol <-> H2O + NADP+ + 2,3-Dihydroxytoluene (SABIO-RK)
Pathways: Microbial metabolism in diverse environments; Toluene degradation
KEGG Reaction: R03566